Pathway figure: Analysis of Central Metabolic Pathway Gene Expression with Compartmentalization Information.Heat maps in boxes indicate the expression of individual genes, and the chart plots indicate the aggregate expression levels of the pathway genes
Paper: In Planta Stage-Specific Fungal Gene Profiling Elucidates the Molecular Strategies of Fusarium graminearum Growing inside Wheat Coleoptiles. Xiao-Wei Zhang, et al. Plant Cell. 2012 Dec;24(12):5159-5176. PMC3556981, F5
Automatic matches of the figure's words to Homo sapiens gene names (unchecked): ECT, GPI, CS, HLA-DRB1, FH

Caption: Analysis of Central Metabolic Pathway Gene Expression with Compartmentalization Information.Heat maps in boxes indicate the expression of individual genes, and the chart plots indicate the aggregate expression levels of the pathway genes. The right top inset shows the wheat infection assays of coleoptiles and florets with a deletion of CIC1. Measurements of one representative experiment are shown. Error bars indicate sd (sample size n = 12). *Student’s t test P < 0.05. Arrows indicate flux trends inferred from expression patterns. Green arrows, in planta preferred; blue arrows, in vitro preferred. HAI, hours after inoculation.
